# Module M115: amino acid transport

Organism: Bacillus subtilis subsp. subtilis str. 168
Source: Abasy Atlas
Method: natural decomposition of the regulatory network into locally independent modules

Genes:
- moxC
- ribR
- tcyJ: L-cystine-binding protein TcyJ
- tcyK: L-cystine-binding protein TcyK
- tcyL: L-cystine transport system permease protein TcyL
- tcyM: L-cystine transport system permease protein TcyM
- tcyN: L-cystine import ATP-binding protein TcyN
- ytlI: LysR family transcriptional regulator
- ytmI: N-acetyltransferase YtmI
- ytmO: hypothetical protein
- ytnI: glutaredoxin YtnI
- ytnL: hydrolase YtnL
- ytnM: hypothetical protein

Enriched processes: amino acid transport (GO:0006865, q = 2.1e-06)
